iY75_1357: Unassigned
Organism: Escherichia coli str. K-12 substr. W3110
27 reactions and 34 genes.

- Trans-Aconitate ⇌ Cis-Aconitate in the cytosol. Aconitate isomerase (spontaneous) (EC 5.3.3.7), spontaneous (no gene). Rhea 17266, 17268; KEGG R02244; MetaNetX MNXR95382.
- Trans-Aconitate + S-Adenosyl-L-methionine → E-3-carboxy-2-pentenedioate 6-methyl ester + S-Adenosyl-L-homocysteine in the cytosol. Trans-aconitate methyltransferase (EC 2.1.1.144), encoded by Y7U_RS07975. Rhea 14971, 14970; KEGG R05763; MetaNetX MNXR95383.
- Applipoprotein + Phosphatidylethanolamine (dihexadecanoyl, n-C16:0) → 2-Acyl-sn-glycero-3-phosphoethanolamine (n-C16:0) + Lipoprotein in the periplasm. Apolipoprotein N-acyltransferase (phosphatidylethanolamine, periplasm), encoded by lnt [Y7U_RS03420] and Y7U_RS08790. MetaNetX MNXR95782.
- Applipoprotein + Phosphatidylglycerol (dihexadecanoyl, n-C16:0) → 2-Acyl-sn-glycero-3-phosphoglycerol (n-C16:0) + Lipoprotein in the periplasm. Apolipoprotein N-acyltransferase (phosphatidylglycerol, periplasm), encoded by lnt [Y7U_RS03420] and Y7U_RS08790. MetaNetX MNXR95784.
- Periplasmic protein disulfide isomerase I (reduced) [periplasm] + Ubiquinone-8 [cytosol] → Periplasmic protein disulfide isomerase I (oxidized) [periplasm] + Ubiquinol-8 [cytosol]. DsbA protein reoxidation reaction (aerobic), encoded by Y7U_RS17765 and Y7U_RS06180. MetaNetX MNXR97791.
- Periplasmic protein disulfide isomerase I (reduced) [periplasm] + Menaquinone 8 [cytosol] → Periplasmic protein disulfide isomerase I (oxidized) [periplasm] + Menaquinol 8 [cytosol]. DsbA protein reoxidation reaction (anaerobic), encoded by Y7U_RS17765 and Y7U_RS06180. MetaNetX MNXR97792.
- 2 Hydrogen peroxide → 2 H2O + O2 in the cytosol. Catalase (EC 1.11.1.21, 1.11.1.6), encoded by katE [Y7U_RS09075] or Y7U_RS17325. Rhea 20309, 20310; KEGG R00009; MetaNetX MNXR96455. Closed in the default model.
- Protein disulfide isomerase II (oxidized) + 2 Reduced glutathione → Protein disulfide isomerase II (reduced) + Oxidized glutathione in the periplasm. DsbC:glutathione thiotransferase, encoded by Y7U_RS15030. MetaNetX MNXR97793.
- ATP + CO2 + Ammonium ⇌ ADP + Carbamoyl phosphate + 2 H+ in the cytosol. Carbamate kinase (EC 2.7.2.2), encoded by Y7U_RS02670 or Y7U_RS01675 or Y7U_RS14930. Rhea 10154, 10152; KEGG R00150; MetaNetX MNXR96482.
- Fused thiol:disulfide interchange protein (oxidized) + Reduced thioredoxin → Fused thiol:disulfide interchange protein (reduced) + Oxidized thioredoxin in the cytosol. DsbD reductase, encoded by (dipZ [Y7U_RS21520] and Y7U_RS13480) or (dipZ [Y7U_RS21520] and trxA [Y7U_RS18160]). MetaNetX MNXR97794.
- Periplasmic disulfide isomerase/thiol-disulphide oxidase (oxidized) + 2 Reduced glutathione → Periplasmic disulfide isomerase/thiol-disulphide oxidase (reduced) + Oxidized glutathione in the periplasm. DsbG:glutathione thiotransferase, encoded by dsbG [Y7U_RS03145]. MetaNetX MNXR97795.
- 2 Flavodoxin semi oxidized + NADPH → 2 Flavodoxin reduced + H+ + NADP+ in the cytosol. Flavodoxin reductase (NADPH), encoded by (Y7U_RS03545 and Y7U_RS17420) or (Y7U_RS15040 and Y7U_RS17420). MetaNetX MNXR99599.
- Choline + NAD+ → Betaine aldehyde + H+ + NADH in the cytosol. Choline dehydrogenase (EC 1.1.1.1), encoded by Y7U_RS01610. Rhea 33054, 33052; KEGG R08557; MetaNetX MNXR96697.
- Betaine aldehyde + H2O + NAD+ → Glycine betaine + 2 H+ + NADH in the cytosol. Betaine-aldehyde dehydrogenase (EC 1.2.1.8), encoded by Y7U_RS01615. Rhea 15305, 15306; KEGG R02565; MetaNetX MNXR96237.
- Betaine aldehyde + H2O + NADP+ → Glycine betaine + 2 H+ + NADPH in the cytosol. Betaine-aldehyde dehydrogenase (EC 1.2.1.8), encoded by Y7U_RS01615. Rhea 30070, 30069; KEGG R02566; MetaNetX MNXR96238.
- 2 Reduced glutathione + Hydrogen peroxide → Oxidized glutathione + 2 H2O in the cytosol. Glutathione peridoxase (EC 1.11.1.9), encoded by btuE [Y7U_RS08965]. Rhea 16833, 16836; KEGG R00274; MetaNetX MNXR100446.
- Glutaredoxin (oxidized) + 2 Reduced glutathione → Glutaredoxin (reduced) + Oxidized glutathione in the cytosol. Glutaredoxin reductase (EC 1.8.4.2), encoded by Y7U_RS05560 or Y7U_RS19065 or Y7U_RS08670 or Y7U_RS04410. MetaNetX MNXR100431.
- CO2 + H2O ⇌ H+ + Bicarbonate in the cytosol. HCO3 equilibration reaction (EC 4.2.1.1), encoded by Y7U_RS00640 or Y7U_RS01750. Rhea 10749, 10748; KEGG R10092, R00132; MetaNetX MNXR100482.
- Oxalureate + Phosphate → Carbamoyl phosphate + Oxamate in the cytosol. Oxamate transcarbamoylase (EC 2.1.3.5), no gene assigned. Rhea 22986, 22985; KEGG R02937; MetaNetX MNXR102236.
- H2O + Phosphonate → Hydrogen + Phosphate in the periplasm. Phosphonate hydrogenase (periplasm), encoded by Y7U_RS01975. Rhea 29453, 29454; MetaNetX MNXR103149.
- ATP + H2O + Selenide → AMP + Phosphate + Selenophosphate in the cytosol. Selenophosphate synthase (EC 2.7.9.3), encoded by Y7U_RS09240. Rhea 18740, 18739; KEGG R03595; MetaNetX MNXR104322.
- Hydrogen peroxide + Reduced thioredoxin → 2 H2O + Oxidized thioredoxin in the cytosol. Hydrogen peroxide reductase (thioredoxin) (EC 1.11.1.15, 1.11.1.16), encoded by (bcp [Y7U_RS12935] and trxA [Y7U_RS18160]) or (bcp [Y7U_RS12935] and Y7U_RS13480) or btuE [Y7U_RS08965]. MetaNetX MNXR104815.
- 2 H2O + O2 + Urate → Allantoin + CO2 + Hydrogen peroxide in the cytosol. Uricase (EC 1.7.3.3), no gene assigned. Rhea 30654, 30652; MetaNetX MNXR105159.
- 2 H+ + 2 Superoxide anion → Hydrogen peroxide + O2 in the cytosol. Superoxide dismutase (EC 1.15.1.1), encoded by Y7U_RS17500 or Y7U_RS08680. Rhea 20696, 20699; KEGG R00275; MetaNetX MNXR104498. Closed in the default model.
- 2 H+ + 2 Superoxide anion → Hydrogen peroxide + O2 in the periplasm. Superoxide dismutase (EC 1.15.1.1), encoded by Y7U_RS08630. Rhea 20696, 20699; KEGG R00275; MetaNetX MNXR104498. Closed in the default model.
- Flavodoxin (oxidized) - obsolete + H+ + NADPH → Flavodoxin (reduced) - obsolete + NADP+ in the cytosol. Flavodoxin reductase (NADPH) (EC 1.19.1.1), encoded by (Y7U_RS03545 and Y7U_RS17420) or (Y7U_RS15040 and Y7U_RS17420). KEGG R11485; MetaNetX MNXR99598.
- Hydrogen cyanide + Thiosulfate → H+ + Sulfite + Thiocyanate in the cytosol. Cyanide sulfurtransferase (EC 2.8.1.1), encoded by glpE [Y7U_RS20075]. Rhea 16883, 16884; KEGG R01931; MetaNetX MNXR138187.

Genes: Y7U_RS07975, lnt, Y7U_RS08790, Y7U_RS01615, Y7U_RS17765, Y7U_RS06180, katE, Y7U_RS17325, Y7U_RS15030, Y7U_RS02670, Y7U_RS01675, Y7U_RS14930, dipZ, Y7U_RS13480, trxA, dsbG, Y7U_RS03545, Y7U_RS17420, Y7U_RS15040, Y7U_RS01610, btuE, Y7U_RS05560, Y7U_RS19065, Y7U_RS08670, Y7U_RS04410, Y7U_RS00640, Y7U_RS01750, Y7U_RS01975, Y7U_RS09240, bcp, Y7U_RS17500, Y7U_RS08680, Y7U_RS08630, glpE